Enzyme: D-threonate 4-kinase
EC 2.7.1.219
Class: Transferases > Transferring phosphorus-containing groups > Phosphotransferases with an alcohol group as acceptor
Systematic name: ATP:D-threonate 4-phosphotransferase
Also called: dtnK (gene name)

## Reaction
- ATP + D-threonate = ADP + 4-phospho-D-threonate

## Reactions in KEGG
- ATP + D-Threonate <=> ADP + 4-Phospho-D-threonate (R11784)

## Substrates
- ATP; D-threonate

## Products
- ADP; 4-phospho-D-threonate

## Comment
- The enzyme, characterized from bacteria, is involved in a pathway for D-threonate catabolism.

## Orthologs
- D-threonate/D-erythronate kinase (dtnK, denK, K22129)

## History
- EC 2.7.1.219 created 2017

## References
- Zhang X et al. Assignment of function to a domain of unknown function: DUF1537 is a new kinase family in catabolic pathways for acid sugars. Proc Natl Acad Sci U S A 113:E4161-9 (2016) PMID:27402745
